Organism: Homo sapiens
Source: TRRUST v2
Content: regulatory links found by sentence-based text mining and checked by hand

Targets, direction not stated (1):
- STAT1 (signal transducer and activator of transcription 1): PMID 11939722

Transcription factor: EGF (epidermal growth factor)
